Possible Homo sapiens genes, matched automatically to the figure's text: JAK2, SRC, AHR, TF, DDB1, TBL3, CUL4B, RBX1, ARNT, AR, CTNNB1, AHRR, NLRP3, IL10, KLF6

Caption: AhR signaling pathway. Before ligand binding, AhR remains stable in the cytoplasm within the HSP90/XAP2/p23 complex. When exposed to AhR ligands, such as uremic toxins, pollutants or natural plants, AhR changes its conformation, thus exposing the nuclear localization sequence in its N-terminal region and triggering translocation to the nucleus. In the nucleus, AhR is released from this complex and activated. Activated AhR binds to ARNT and some coactivators to regulate the transcription of target genes containing consensus XRE (xenobiotic response element), such as Cyp1a1, Cyp1a2, AhRR, Nlrp3, IL-10 and IL-22. In addition, AhR regulates the transcription of target genes that do not harbor the canonical XRE recognition site in their promoter regions by interacting with additional transcription factors, such as ER, KLF6, NF-κB and c-Maf. Furthermore, AhR directly regulates the transcription of Nrf2. Additionally, AhR, together with DDB1, Rbx1, TBL3, ARNT and CUL4B, assembles into the novel CUL4B ubiquitin ligase complex CUL4BAhR to regulate target proteins for ubiquitin degradation, such as ER-α, AR, β-catenin and PPARγ. Ligand-activated cytoplasmic AhR can act as a protein adaptor that links SRC to JAK2, activating the PI3K/AKT, MEK/ERK and YAP/ERK signaling pathways. AhR can also protect tissue factor (TF) from ubiquitination and degradation
Paper: Uremic toxins mediate kidney diseases: the role of aryl hydrocarbon receptor. Hongyan Xie, et al. Cell Mol Biol Lett. 2024;29(NA). PMC10943832, F5
Pathway figure: AhR signaling pathway
